Regulated operon: yjdB
Species: Bacillus subtilis 168
Database: DBTBS 4.1

Genes
Genes Synonyms Direction Genome position Function COG ID
yjdB
- 1269733..1270080 COG5492N

Operon evidence: Northern blotting (0.4 kb transcript)
Reference: Allenby NE, et al. (2005)

Promoters

Binding factor Regulation Location Absolute position Binding seq.(cis-element) Experimental evidence
PhoP Positive ND 1270144..1270167 ATTATTAACATTTATTTACAAGGA Allenby NE, et al. (2005): DB AR NB

Terminator

Terminator sequence Absolute position Position from stop codon Free energy [kcal/mol] Downstream of
ATGCATGAATAAAATAAGGTCCCCCTCTAAAAAGAGAAGGGACCTTATTTTCGCTTCAA
                 >>>>>>>>>>>    <<<<<<<<<<<<
1269657..1269683
50..76
-16.4
yjdB
